EC 1.1.1.26: glyoxylate reductase

Reaction catalysed:
- glycolate + NAD(+) = glyoxylate + NADH + H(+)
Other names: glycolate reductase; glyoxylic acid reductase; NADH-dependent glyoxylate reductase
Comments:
- Reduces glyoxylate to glycolate or hydroxypyruvate to D-glycerate.
Class: Oxidoreductases (EC 1.-.-.-) > Acting on the CH-OH group of donors (EC 1.1.-.-) > With NAD(+) or NADP(+) as acceptor (EC 1.1.1.-)
Rhea reactions: glycolate + NAD(+) = glyoxylate + NADH + H(+) (RHEA:18229)

Swiss-Prot proteins (12 in 12 organisms):
- Aeropyrum pernix (strain ATCC 700893 / DSM 11879 / JCM 9820 / NBRC 100138 / K1): gyaR (Q9YAW4)
- Korarchaeum cryptofilum (strain OPF8): gyaR (B1L765)
- Pyrococcus abyssi (strain GE5 / Orsay): gyaR (Q9UYR1)
- Pyrococcus furiosus (strain ATCC 43587 / DSM 3638 / JCM 8422 / Vc1): gyaR (Q8U3Y2)
- Pyrococcus horikoshii (strain ATCC 700860 / DSM 12428 / JCM 9974 / NBRC 100139 / OT-3): gyaR (O58320)
- Saccharomyces cerevisiae (strain ATCC 204508 / S288c) (Baker's yeast): GOR1 (P53839)
- Thermococcus gammatolerans (strain DSM 15229 / JCM 11827 / EJ3): gyaR (C5A1V0)
- Thermococcus kodakarensis (strain ATCC BAA-918 / JCM 12380 / KOD1) (Pyrococcus kodakaraensis (strain KOD1)): gyaR (Q5JEZ2)
- Thermococcus litoralis (strain ATCC 51850 / DSM 5473 / JCM 8560 / NS-C): gyaR (Q9C4M5)
- Thermococcus onnurineus (strain NA1): gyaR (B6YWH0)
- Thermofilum pendens (strain DSM 2475 / Hrk 5): gyaR (A1RYE4)
- Vitis vinifera (Grape): 2KGR (A5CAL1)
